tetrahydrocurcumin
Mus musculus, Comparative Toxicogenomics Database, MeSH C096277

Tetrahydrocurcumin results in decreased expression of mRNA:
- Cyp2b10, Cyp2b9 (PMID 26102010)
- Ptgs2 (PMID 18507010)

Tetrahydrocurcumin results in increased expression of protein:
- Cyp3a11 (PMID 26102010)

Interactions in context:
- tetrahydrocurcumin inhibits the reaction [Acetaminophen results in decreased expression of CAT protein] (PMID 30423402)
- tetrahydrocurcumin inhibits the reaction [[Dietary Fats co-treated with Fructose] results in increased expression of CYP1A2 mRNA] (PMID 26102010)
- tetrahydrocurcumin inhibits the reaction [[Dietary Fats co-treated with Fructose] results in increased expression of CYP1B1 mRNA] (PMID 26102010)
- tetrahydrocurcumin inhibits the reaction [[Dietary Fats co-treated with Fructose] results in increased expression of CYP1B1 protein] (PMID 26102010)
- tetrahydrocurcumin inhibits the reaction [[Dietary Fats co-treated with Fructose] results in increased expression of CYP2C29 mRNA] (PMID 26102010)
- tetrahydrocurcumin inhibits the reaction [[Dietary Fats co-treated with Fructose] results in increased expression of CYP2C29 protein] (PMID 26102010)
- tetrahydrocurcumin inhibits the reaction [Acetaminophen results in increased expression of CYP2E1 mRNA] (PMID 30423402)
- tetrahydrocurcumin inhibits the reaction [Acetaminophen results in increased expression of CYP2E1 protein] (PMID 30423402)
- tetrahydrocurcumin inhibits the reaction [[Dietary Fats co-treated with Fructose] results in increased expression of CYP3A11 mRNA] (PMID 26102010)
- tetrahydrocurcumin inhibits the reaction [Acetaminophen results in increased expression of GPT protein] (PMID 30423402)
- tetrahydrocurcumin inhibits the reaction [Cadmium Chloride results in increased expression of MMP2 protein] (PMID 25502771)
- tetrahydrocurcumin inhibits the reaction [Cadmium Chloride results in increased expression of MMP9 protein] (PMID 25502771)
- tetrahydrocurcumin inhibits the reaction [Cadmium Chloride results in increased expression of NOS2 protein] (PMID 25502771)
- tetrahydrocurcumin inhibits the reaction [Cadmium Chloride results in decreased expression of NOS3 protein] (PMID 25502771)
- tetrahydrocurcumin inhibits the reaction [Lipopolysaccharides results in increased expression of PTGS2 mRNA] (PMID 18507010)

Effects on cell and tissue processes:
- tetrahydrocurcumin inhibits the reaction [Acetaminophen results in decreased glutathione biosynthetic process], in Liver (PMID 30423402)
- tetrahydrocurcumin inhibits the reaction [Cadmium Chloride results in decreased glutathione biosynthetic process], in Blood (PMID 25502771)
- tetrahydrocurcumin inhibits the reaction [Acetaminophen results in increased lipid catabolic process], in Liver (PMID 30423402)
- tetrahydrocurcumin inhibits the reaction [Cadmium Chloride results in increased lipid catabolic process], in Plasma (PMID 25502771)
- tetrahydrocurcumin inhibits the reaction [Cadmium Chloride results in increased lipid catabolic process], in Heart (PMID 25502771)
- tetrahydrocurcumin inhibits the reaction [Cadmium Chloride results in increased lipid catabolic process], in Liver (PMID 25502771)
- tetrahydrocurcumin inhibits the reaction [Cadmium Chloride results in increased lipid catabolic process], in Kidney (PMID 25502771)
- tetrahydrocurcumin inhibits the reaction [Cadmium Chloride results in increased protein oxidation], in Plasma (PMID 25502771)
- tetrahydrocurcumin inhibits the reaction [Cadmium Chloride results in increased protein oxidation], in Heart (PMID 25502771)
- tetrahydrocurcumin inhibits the reaction [Cadmium Chloride results in increased protein oxidation], in Liver (PMID 25502771)
- tetrahydrocurcumin inhibits the reaction [Cadmium Chloride results in increased protein oxidation], in Kidney (PMID 25502771)
- tetrahydrocurcumin inhibits the reaction [Acetaminophen results in increased reactive oxygen species biosynthetic process], in Liver (PMID 30423402)
- tetrahydrocurcumin inhibits the reaction [ferric nitrilotriacetate results in increased response to oxidative stress], in Kidney (PMID 17569222)
- tetrahydrocurcumin inhibits the reaction [Cadmium Chloride results in increased superoxide anion generation], in Aorta, Thoracic (PMID 25502771)
- tetrahydrocurcumin inhibits the reaction [Acetaminophen results in decreased superoxide dismutase activity], in Liver (PMID 30423402)
